Pathway: hydrogen sulfide biosynthesis
Organism: Shigella flexneri

Class: Sulfur metabolism

Sub-pathway: sulfite from sulfate
Step 1 of 3: Sulfate adenylyltransferase subunit 2, gene cysD (SF2775), UniProt P59740, EC 2.7.7.4
  sulfate + ATP + H(+) = adenosine 5'-phosphosulfate + diphosphate [RHEA:18133]
  Evidence for the pathway: by sequence model
Step 1 of 3: Sulfate adenylyltransferase subunit 1, gene cysN (SF2774), UniProt Q83JX8, EC 2.7.7.4
  sulfate + ATP + H(+) = adenosine 5'-phosphosulfate + diphosphate [RHEA:18133]
  Function: With CysD forms the ATP sulfurylase (ATPS) that catalyzes the adenylation of sulfate producing adenosine 5'-phosphosulfate (APS) and diphosphate, the first enzymatic step in sulfur assimilation pathway. APS synthesis involves the formation of a high-energy phosphoric-sulfuric acid anhydride bond driven by GTP hydrolysis by CysN coupled to ATP hydrolysis by CysD.
  Evidence for the pathway: by sequence model
Step 2 of 3: Adenylyl-sulfate kinase, gene cysC (SF2773), UniProt Q83JX9, EC 2.7.1.25
  adenosine 5'-phosphosulfate + ATP = 3'-phosphoadenylyl sulfate + ADP + H(+) [RHEA:24152]
  Evidence for the pathway: by sequence model
Step 3 of 3: Phosphoadenosine 5'-phosphosulfate reductase, gene cysH (SF2778), UniProt Q7UBT0, EC 1.8.4.8
  [thioredoxin]-disulfide + sulfite + adenosine 3',5'-bisphosphate + 2 H(+) = [thioredoxin]-dithiol + 3'-phosphoadenylyl sulfate [RHEA:11724]
  Location: Cytoplasm
  Evidence for the pathway: by sequence model

Sub-pathway: hydrogen sulfide from sulfite (NADPH route)
Step 1 of 1: Sulfite reductase [NADPH] hemoprotein beta-component, gene cysI (SF2779), UniProt Q83QE0, EC 1.8.1.2
  hydrogen sulfide + 3 NADP(+) + 3 H2O = sulfite + 3 NADPH + 4 H(+) [RHEA:13801]
  Cofactors: siroheme, [4Fe-4S] cluster
  Evidence for the pathway: by sequence model
Step 1 of 1: Sulfite reductase [NADPH] flavoprotein alpha-component, gene cysJ (SF2780), UniProt Q83QD9, EC 1.8.1.2
  hydrogen sulfide + 3 NADP(+) + 3 H2O = sulfite + 3 NADPH + 4 H(+) [RHEA:13801]
  Cofactors: FAD, FMN
  Evidence for the pathway: by sequence model
